MNXR131432: reaction in the MetaNetX namespace

Reaction: adenosine 3',5'-bisphosphate (MNXM1103458) + N-Acetylglucosamine-6-sulfate polyacrylamide polymer (MNXM168505) = 3'-phosphoadenylyl sulfate (MNXM1104555) + N-Acetylglucosamine polyacrylamide polymer (MNXM168504)
Not balanced or not checked.
EC numbers: 2.8.2

The same reaction in each source database:
- SABIO-RK 12666: 3'-Phosphoadenylyl sulfate + N-Acetylglucosamine polyacrylamide polymer = Adenosine 3',5'-bisphosphate + N-Acetylglucosamine-6-sulfate polyacrylamide polymer
